Curated chemical-gene interactions, Comparative Toxicogenomics Database
Organism: Homo sapiens

The compound results in increased expression of mRNA:
- CYB5A, CYP1A1, CYP1A2, CYP2D6, CYP2E1, HAMP, IGF1, IGFBP1, LGALS3, NFKBIA, VAT1, VMP1 (PMID 16269432)
- CXCL8, EGR1, IL6, MUC5AC (PMID 29787794)
- AKR1C1, NQO1 (PMID 17253728)
- CYP1B1 (PMID 27196671)

The compound results in decreased expression of mRNA:
- CCNA2, DBI, H2AC16, HDAC1, HMGCR, HMGCS1 (PMID 16269432)
- CYP1A1, PLA2G4A (PMID 25956473)
- CXCL8 (PMID 23724284)

The compound results in increased expression of protein:
- BCL2, BCL2L1, MKI67, TP53 (PMID 21776270)
- EGR1, MUC5AC (PMID 29787794)
- CYP1A1 (PMID 11162773)
- F3 (PMID 25569083)

The compound results in increased activity of protein:
- AR, ESR1 (PMID 28728110)
- CYP1A1 (PMID 11408366)
- HIF1A (PMID 19502547)

The compound results in increased secretion of protein:
- CXCL8, IL6 (PMID 29787794)

The compound results in decreased activity of protein:
- CYP1A2 (PMID 11162773)

The compound results in increased cleavage of protein:
- PARP1 (PMID 21132278)

The compound results in decreased expression of protein:
- PTGS2 (PMID 25956473)

The compound affects the activity of protein:
- TP53 (PMID 35435491)

The compound metabolite affects the activity of protein:
- TP53 (PMID 35435491)

Interactions in context:
- the compound promotes the reaction [AHR protein results in increased expression of CYP1A1 mRNA] (PMID 21781905)
- [Benzo(a)pyrene co-treated with the compound] affects the expression of AKR1B1 mRNA (PMID 17690111)
- [Benzo(a)pyrene co-treated with the compound] affects the expression of ALDOB mRNA (PMID 17690111)
- [Benzo(a)pyrene co-treated with the compound] affects the expression of APOC3 mRNA (PMID 17690111)
- [Benzo(a)pyrene co-treated with the compound] affects the expression of ATF3 mRNA (PMID 17690111)
- the compound affects the localization of and results in increased expression of BIRC5 protein (PMID 21776270)
- [Benzo(a)pyrene co-treated with the compound] affects the expression of CA3 mRNA (PMID 17690111)
- [Benzo(a)pyrene co-treated with the compound] affects the expression of CDH1 mRNA (PMID 17690111)
- [benz(a)anthracene co-treated with the compound co-treated with Benzo(a)pyrene co-treated with chrysene] results in increased expression of CYP1A1 mRNA (PMID 38237855)
- [benz(a)anthracene co-treated with the compound co-treated with Benzo(a)pyrene co-treated with chrysene] results in increased expression of CYP1A1 protein (PMID 38237855)
- [Benzo(a)pyrene co-treated with the compound] affects the expression of CYP1A1 mRNA (PMID 17690111)
- Cadmium Chloride inhibits the reaction [the compound results in increased activity of CYP1A1 protein] (PMID 11408366)
- [Docosahexaenoic Acids co-treated with the compound] results in decreased expression of CYP1A1 mRNA (PMID 25956473)
- lead nitrate inhibits the reaction [the compound results in increased activity of CYP1A1 protein] (PMID 11408366)
- Mercuric Chloride inhibits the reaction [the compound results in increased activity of CYP1A1 protein] (PMID 11408366)
- [phenanthrene co-treated with pyrene co-treated with Benzo(a)pyrene co-treated with benzo(k)fluoranthene co-treated with dibenzo(a,l)pyrene co-treated with the compound] results in increased expression of CYP1A1 mRNA (PMID 15566942)
- [propiconazole co-treated with the compound] results in increased expression of CYP1A1 mRNA (PMID 30293151)
- sodium arsenite inhibits the reaction [the compound results in increased activity of CYP1A1 protein] (PMID 11408366)
- [Benzo(a)pyrene co-treated with the compound] affects the expression of CYP1A2 mRNA (PMID 17690111)
- [propiconazole co-treated with the compound] results in increased expression of CYP1A2 mRNA (PMID 30293151)
- [benz(a)anthracene co-treated with the compound co-treated with Benzo(a)pyrene co-treated with chrysene] results in increased expression of CYP1B1 mRNA (PMID 38237855)
- [benz(a)anthracene co-treated with the compound co-treated with Benzo(a)pyrene co-treated with chrysene] results in increased expression of CYP1B1 protein (PMID 38237855)
- [phenanthrene co-treated with pyrene co-treated with Benzo(a)pyrene co-treated with benzo(k)fluoranthene co-treated with dibenzo(a,l)pyrene co-treated with the compound] results in increased expression of CYP1B1 mRNA (PMID 15566942)
- [Benzo(a)pyrene co-treated with the compound] affects the expression of ECE1 mRNA (PMID 17690111)
- the compound affects the localization of and results in increased expression of EGFR protein (PMID 21776270)
- [Benzo(a)pyrene co-treated with the compound] affects the expression of FABP1 mRNA (PMID 17690111)
- [Benzo(a)pyrene co-treated with the compound] affects the expression of FASN mRNA (PMID 17690111)
- [Benzo(a)pyrene co-treated with the compound] affects the expression of FGA mRNA (PMID 17690111)
- [Benzo(a)pyrene co-treated with the compound] affects the expression of FGG mRNA (PMID 17690111)
- [Benzo(a)pyrene co-treated with the compound] affects the expression of FMO5 mRNA (PMID 17690111)
- [Benzo(a)pyrene co-treated with the compound] affects the expression of G6PD mRNA (PMID 17690111)
- [Benzo(a)pyrene co-treated with the compound] affects the expression of GADD45A mRNA (PMID 17690111)
- [Benzo(a)pyrene co-treated with the compound] affects the expression of GCK mRNA (PMID 17690111)
- [Docosahexaenoic Acids co-treated with the compound] results in decreased expression of GSTM1 protein (PMID 25956473)
- [Benzo(a)pyrene co-treated with the compound] affects the expression of H2AC16 mRNA (PMID 17690111)
- [Benzo(a)pyrene co-treated with the compound] affects the expression of H3C4 mRNA (PMID 17690111)
- [Benzo(a)pyrene co-treated with the compound] affects the expression of HIF1A mRNA (PMID 17690111)
- [Benzo(a)pyrene co-treated with the compound] affects the expression of HMGCR mRNA (PMID 17690111)
- [Benzo(a)pyrene co-treated with the compound] affects the expression of HSP90AA1 mRNA (PMID 17690111)
- [Benzo(a)pyrene co-treated with the compound] affects the expression of IGF1 mRNA (PMID 17690111)
- [Benzo(a)pyrene co-treated with the compound] affects the expression of IGF2 mRNA (PMID 17690111)
- [Benzo(a)pyrene co-treated with the compound] affects the expression of IGFBP1 mRNA (PMID 17690111)
- [Benzo(a)pyrene co-treated with the compound] affects the expression of MCL1 mRNA (PMID 17690111)
- [Benzo(a)pyrene co-treated with the compound] affects the expression of MT1E mRNA (PMID 17690111)
- [Benzo(a)pyrene co-treated with the compound] affects the expression of PCK2 mRNA (PMID 17690111)
- [Benzo(a)pyrene co-treated with the compound] affects the expression of PEPD mRNA (PMID 17690111)
- [Docosahexaenoic Acids co-treated with the compound] results in increased expression of PTGS2 mRNA (PMID 25956473)
- [Benzo(a)pyrene co-treated with the compound] affects the expression of SAT1 mRNA (PMID 17690111)
- [Benzo(a)pyrene co-treated with the compound] affects the expression of SCD mRNA (PMID 17690111)
- [Benzo(a)pyrene co-treated with the compound] affects the expression of SERPINA3 mRNA (PMID 17690111)
- [Benzo(a)pyrene co-treated with the compound] affects the expression of SLC22A3 mRNA (PMID 17690111)
- [Benzo(a)pyrene co-treated with the compound] affects the expression of SPP1 mRNA (PMID 17690111)
- [Benzo(a)pyrene co-treated with the compound] affects the expression of TF mRNA (PMID 17690111)
- [Benzo(a)pyrene co-treated with the compound] affects the expression of TNFSF4 mRNA (PMID 17690111)
- [phenanthrene co-treated with pyrene co-treated with Benzo(a)pyrene co-treated with benzo(k)fluoranthene co-treated with dibenzo(a,l)pyrene co-treated with the compound] results in increased expression of UGT1A6 mRNA (PMID 15566942)
- [phenanthrene co-treated with pyrene co-treated with Benzo(a)pyrene co-treated with benzo(k)fluoranthene co-treated with dibenzo(a,l)pyrene co-treated with the compound] results in increased expression of UGT1A7 mRNA (PMID 15566942)
- [Benzo(a)pyrene co-treated with the compound] affects the expression of VMP1 mRNA (PMID 17690111)

Effects on cell and tissue processes:
- the compound results in increased glutathione metabolic process, in Alveolar Epithelial Cells, Cell Line (PMID 29526570)
- [the compound results in increased glutathione metabolic process] which results in decreased abundance of Glutathione, in Alveolar Epithelial Cells, Cell Line (PMID 29526570)
- [sodium arsenite affects hydrocarbon metabolic process] which results in increased abundance of the compound, in Hep G2 Cells (PMID 38734222)
- the compound results in increased negative regulation of cell population proliferation, in Alveolar Epithelial Cells, Cell Line (PMID 29526570)
- the compound results in increased negative regulation of superoxide dismutase activity, in Alveolar Epithelial Cells, Cell Line (PMID 29526570)
- the compound results in increased positive regulation of execution phase of apoptosis, in Alveolar Epithelial Cells, Cell Line (PMID 29526570)
- the compound results in increased positive regulation of reactive oxygen species biosynthetic process, in Alveolar Epithelial Cells, Cell Line (PMID 29526570)

Compound: benzo(b)fluoranthene (MeSH C006703)
